Equation: holo-[peptidyl-carrier protein] + L-tryptophan + ATP = L-tryptophyl-[peptidyl-carrier protein] + AMP + diphosphate
Left side:
- holo-[peptidyl-carrier protein]: GENERIC:11480; reactive part O-(pantetheine-4'-phosphoryl)-L-serine residue (CHEBI:64479)
- L-tryptophan [L-tryptophan zwitterion]: CHEBI:57912; formula C11H12N2O2, charge 0; SMILES [NH3+][C@@H](Cc1c[nH]c2ccccc12)C(=O)[O-]
- ATP [ATP(4−)]: CHEBI:30616; formula C10H12N5O13P3, charge -4; SMILES Nc1ncnc2c1ncn2[C@@H]1O[C@H](COP(=O)([O-])OP(=O)([O-])OP(=O)([O-])[O-])[C@@H](O)[C@H]1O
Right side:
- L-tryptophyl-[peptidyl-carrier protein]: GENERIC:15937; reactive part O-[S-(L-tryptophyl)pantetheine-4'-phosphoryl]-L-serine residue (CHEBI:144956)
- AMP [adenosine 5'-monophosphate(2−)]: CHEBI:456215; formula C10H12N5O7P, charge -2; SMILES Nc1ncnc2c1ncn2[C@@H]1O[C@H](COP(=O)([O-])[O-])[C@@H](O)[C@H]1O
- diphosphate [diphosphate(3−)]: CHEBI:33019; formula HO7P2, charge -3; SMILES O=P([O-])([O-])OP(=O)([O-])O
Reaction SMILES (left to right): *N[C@@H](COP(=O)([O-])OCC(C)(C)[C@@H](O)C(=O)NCCC(=O)NCCS)C(*)=O.[NH3+][C@@H](CC1=CNC2=C1C=CC=C2)C(=O)[O-].NC1=NC=NC2=C1N=CN2[C@@H]1O[C@H](COP(=O)([O-])OP(=O)([O-])OP(=O)([O-])[O-])[C@@H](O)[C@H]1O>>*N[C@@H](COP(=O)([O-])OCC(C)(C)[C@@H](O)C(=O)NCCC(=O)NCCSC(=O)[C@@H]([NH3+])CC1=CNC2=C1C=CC=C2)C(*)=O.NC1=NC=NC2=C1N=CN2[C@@H]1O[C@H](COP(=O)([O-])[O-])[C@@H](O)[C@H]1O.O=P([O-])([O-])OP(=O)([O-])O
Status: approved, chemically balanced.

Literature: PMID:23437232

Enzyme classification: EC 6.2.1.73, L-tryptophan--[L-tryptophyl-carrier protein] ligase
Cross-references: MetaCyc RXN-17146; KEGG R12784
Comment: Multi-step reaction: RHEA:61792 and RHEA:61796
Rhea entry RHEA:61788.
